PROM1 (prominin 1)
Signalling relations curated in SPIKE. Organism: Homo sapiens.

Interacts with: PLEKHA5 (Y2H) [PMID 20936779]